Choline Biosynthesis

ModelSEED biochemistry holds 12 reactions in this class.

Broader classes: Amine and Polyamine Biosynthesis; Fatty Acid and Lipid Biosynthesis

Pathways whose reactions all fall in this class (5):
- choline biosynthesis I (6 reactions)
- choline biosynthesis II (3 reactions)
- choline biosynthesis III (3 reactions)
- diacylglycerol biosynthesis (PUFA enrichment in oilseed) (1 reactions)
- phosphatidylcholine biosynthesis II (5 reactions)